Regulog: GalR - Lactobacillaceae
Species: Lactobacillaceae
Database: RegPrecise 3
Biological process: Galactosides utilization; Galactose utilization
Effector: Galactose
Regulator family: LacI
Regulator type: Transcription factor
Regulation mode: repressor
Genomes: Leuconostoc mesenteroides subsp. mesenteroides ATCC 8293 (4 genes); Oenococcus oeni PSU-1 (7 genes); Lactobacillus plantarum WCFS1 (8 genes); Pediococcus pentosaceus ATCC 25745 (8 genes); Lactobacillus sakei subsp. sakei 23K (7 genes); Lactobacillus casei ATCC 334 (5 genes); Lactobacillus fermentum IFO 3956 (2 genes); Lactobacillus salivarius subsp. salivarius UCC118 (5 genes); Lactobacillus brevis ATCC 367 (7 genes); Lactobacillus reuteri JCM 1112 (7 genes); Lactobacillus rhamnosus GG (5 genes)
Most common sites: TACTTTTTAGTAAATATTT, AATATTTTAGTAAAGATTT, ATAGTTTTACTAAAATTTT, CAAATTTTACTAAAAATCA, AAAATTTTAGTAAAACTAT, ATAATTTTACTAAAATTTT

Regulated gene orthologs, most conserved first:
- galR (Galactose utilization transcriptional regulator GalR, LacI family): 10 of 11 genomes (LEUM_0881, OEOE_0302, lp_3479, PEPE_0201, LSA0763, LSEI_0667, LSL_0380, LVIS_1901, LAR_0856, LGG_00656)
- galK (Galactokinase (EC 2.7.1.6)): 10 of 11 genomes (LEUM_0883, OEOE_0304, lp_3482, PEPE_0206, LSA0764, LSEI_0664, LSL_0381, LVIS_1904, LAR_1662, LGG_00653)
- galT (Galactose-1-phosphate uridylyltransferase (EC 2.7.7.10)): 10 of 11 genomes (LEUM_0884, OEOE_0303, lp_3480, PEPE_0208, LSA0766, LSEI_0666, LSL_0383, LVIS_1902, LAR_1661, LGG_00655)
- galE (UDP-glucose 4-epimerase (EC 5.1.3.2)): 7 of 11 genomes (lp_3481, PEPE_0207, LSA0765, LSEI_0665, LSL_0382, LVIS_1903, LGG_00654)
- galM (Aldose 1-epimerase (EC 5.1.3.3)): 6 of 11 genomes (OEOE_0301, PEPE_0202, LSA0767, LSEI_0668, LVIS_1908, LGG_00657)
- lacL (Beta-galactosidase large subunit (EC 3.2.1.23)): 4 of 11 genomes (lp_3483, PEPE_0205, LAF_0247, LAR_0276)
- lacM (Beta-galactosidase small subunit (EC 3.2.1.23)): 4 of 11 genomes (lp_3484, PEPE_0204, LAF_0248, LAR_0277)
- melA (Alpha-galactosidase (EC 3.2.1.22)): 3 of 11 genomes (LEUM_0882, lp_3485, LAR_0857)
- LVIS_1906 (Conserved hypothetical protein): 3 of 11 genomes (OEOE_0306, LSA0184, LVIS_1906)
- lacS (Lactose and galactose permease, GPH translocator family): 3 of 11 genomes (OEOE_0305, LSA0185, LVIS_1905)
- lacS2 (Lactose and galactose permease, GPH translocator family): 2 of 11 genomes (lp_3486, PEPE_0203)
- OEOE_0356 (Transposase, IS30 family): 1 of 11 genomes (OEOE_0307)
- lacLM (Beta-galactosidase large subunit (EC 3.2.1.23) / Beta-galactosidase small subunit (EC 3.2.1.23)): 1 of 11 genomes (LSL_0376)
